Regulon: UxuR regulon
Species: Yersinia pestis KIM
Database: RegPrecise 3
Biological process: Glucuronate utilization
Effector: Glucuronate
Regulator family: GntR/Others
Regulator locus tag: y2904
Regulog: UxuR - Enterobacteriales
Regulator type: Transcription factor
Regulation mode: repressor
Size: 6 genes in 6 operons
Method: comparative genomics reconstruction; positions are relative to the first gene's start codon

Regulated operons:
Operon gntP
  Site: AACTTGGTTAACCAATAC at -226 (score 5.2)
  gntP (y3426): Fructuronate transporter GntP
Operon lfaT
  Site: ATTTTGGTGAACCAATAT at -217 (score 5.2)
  lfaT (y3232): Putative MFS superfamily hexuronate transporter
Operon uxuA
  Sites: AAgTTGtTagACCAgTTT at -510 (score 4.5); AAATTGGTaAgtCcAaTa at -352 (score 4)
  uxuA (y2902): Mannonate dehydratase (EC 4.2.1.8)
Operon uxuB
  Sites: AtgTTGtTatACCgATTT at -363 (score 4.3); tAtTgGacTtACCAATTT at -250 (score 3.9); AAAcTGGTctAaCAAcTT at -92 (score 4.2)
  uxuB (y2903): D-mannonate oxidoreductase (EC 1.1.1.57)
Operon lfaR
  Site: ATATTGGTTCACCAAAAT at -194 (score 5.4)
  lfaR (y3231): periplasmic binding protein/LacI transcriptional regulator
Operon exuR
  Site: TAAGTGGTATAACAAATC at -105 (score 4.5)
  exuR (y3602): exu regulon transcriptional regulator
